Metabolic Origin and Core Signalling Mechanisms of Itaconate
Next-Generation Redox Mediators: Itaconate, Nitro-Fatty Acids, Reactive Sulfur Species and Succinate as Emerging Switches in Predictive Redox Medicine. Luca Gammeri, et al. Antioxidants (Basel). 2026 Apr;15(4). PMC13138660, F3

Metabolic Origin and Core Signalling Mechanisms of Itaconate. Itaconate is synthesized from cis-aconitate by the enzyme ACOD1 (IRG1) within the mitochondrial matrix. Acting as an endogenous electrophile, itaconate alkylates cysteine residues on Keap1 to trigger the Nrf2-mediated antioxidant response. Simultaneously, it inhibits succinate dehydrogenase (SDH), leading to succinate accumulation and metabolic reprogramming. Itaconate suppresses the NLRP3 inflammasome and the STING pathway, facilitating the transition of macrophages from a pro-inflammatory (M1) to a reparative (M2) phenotype. These pleiotropic effects provide multi-organ protection (liver, lung, kidney) and modulate susceptibility to metal-dependent cell death (ferroptosis and cuproptosis), offering new avenues for predictive and personalized medicine. Black arrows indicate progression or consequence. Red arrows indicate inhibition. Green arrows indicate the clinical impact of molecular mechanisms

Automatic matches of the figure's words to Homo sapiens gene names (unchecked): KEAP1, IMPACT, NLRP3, NEK7
